EC 2.3.1.322: akuammiline synthase

Class: Transferases (EC 2.-.-.-) > Acyltransferases (EC 2.3.-.-) > Transferring groups other than amino-acyl groups (EC 2.3.1.-)
Reaction catalysed:
- rhazimol + acetyl-CoA = akuammiline + CoA + H(+)
Rhea reactions: rhazimol + acetyl-CoA = akuammiline + CoA + H(+) (RHEA:79623)
Comments:
- Isolated from the plant Alstonia scholaris (blackboard tree).
Pathways recorded on its proteins:
- Alkaloid biosynthesis (2)

Swiss-Prot proteins (2 in 1 organisms):
- Alstonia scholaris (Dogbane) (Echites scholaris): AKS1 (A0A9E7S5E3), AKS2 (A0A9E7LUL3)
